Pathway: UMP biosynthesis via de novo pathway
Organism: Renibacterium salmoninarum (strain ATCC 33209 / DSM 20767 / JCM 11484 / NBRC 15589 / NCIMB 2235)

Class: Pyrimidine metabolism

Sub-pathway: (S)-dihydroorotate from bicarbonate
Step 1 of 3: Carbamoyl phosphate synthase large chain, gene carB (RSal33209_1963), UniProt A9WSA8, EC 6.3.4.16, 6.3.5.5
  hydrogencarbonate + L-glutamine + 2 ATP + H2O = carbamoyl phosphate + L-glutamate + 2 ADP + phosphate + 2 H(+) [RHEA:18633]
  hydrogencarbonate + NH4(+) + 2 ATP = carbamoyl phosphate + 2 ADP + phosphate + 2 H(+) [RHEA:18029]
  Cofactors: Mg(2+), Mn(2+)
  Function: Large subunit of the glutamine-dependent carbamoyl phosphate synthetase (CPSase). CPSase catalyzes the formation of carbamoyl phosphate from the ammonia moiety of glutamine, carbonate, and phosphate donated by ATP, constituting the first step of 2 biosynthetic pathways, one leading to arginine and/or urea and the other to pyrimidine nucleotides. The large subunit (synthetase) binds the substrates ammonia (free or transferred from glutamine from the small subunit), hydrogencarbonate and ATP and carries out an ATP-coupled ligase reaction, activating hydrogencarbonate by forming carboxy phosphate which reacts with ammonia to form carbamoyl phosphate.
  Evidence for the pathway: by sequence model
Step 2 of 3: Aspartate carbamoyltransferase catalytic subunit, gene pyrB (RSal33209_1967), UniProt A9WSB2, EC 2.1.3.2
  carbamoyl phosphate + L-aspartate = N-carbamoyl-L-aspartate + phosphate + H(+) [RHEA:20013]
  Function: Catalyzes the condensation of carbamoyl phosphate and aspartate to form carbamoyl aspartate and inorganic phosphate, the committed step in the de novo pyrimidine nucleotide biosynthesis pathway.
  Evidence for the pathway: by sequence model
